Organism: Homo sapiens

Regulation collected from pathway and interaction resources:
E2F4 (Transcription factor E2F4) regulates transcription of [this gene product] [HTRIdb; PMID 17531812]

Intercellular roles and location: cell surface, plasma membrane, receptor, transmembrane

Target: OR14I1
Identifier: A6ND48
Protein name: Olfactory receptor 14I1